Possible Homo sapiens genes, matched automatically to the figure's text: CAD, GSK3B, APC
Possible Mus musculus genes, matched automatically to the figure's text: Cad, Gsk3b, Apc

Caption: In the resting state, β-catenin is phosphorylated by GSK-3β and rapidly degraded by the proteasome pathway. Upon activation of Wnt signaling, β-catenin is stabilized through the inhibition of GSK3β and translocates to the nucleus to regulate the expression of Wnt target genes. β-catenin also associates with the cytoplasmic domain of cadherin and directly links to the actin cytoskeleton through α-catenin. Note that the cadherin adhesion complex is a dynamic structure that also includes other intermediate proteins (such as EPLIN, .
Paper: The Dynamic Role of Beta-Catenin in Synaptic Plasticity. Kimberly A. Maguschak, et al. Neuropharmacology. ;62(1):78-88. PMC3196058, F2
Pathway figure: Dynamic Role of Beta-Catenin in Synaptic Plasticity
